MNXR201315: reaction in the MetaNetX namespace

Reaction: diphosphate (MNXM11) + (indol-3-yl)acetyl-AMP (MNXM1375886) = H(+) (MNXM1) + (indol-3-yl)acetate (MNXM383) + ATP (MNXM3)
Mass and charge balanced.
Compounds:
- diphosphate (MNXM11; chebi:33019), HO7P2, charge -3, SMILES [H]OP(=O)([O-])OP(=O)([O-])[O-]
- (indol-3-yl)acetyl-AMP (MNXM1375886; chebi:188353), C20H20N6O8P, charge -1, SMILES NC1=NC=NC2=C1N=CN2[C@@H]1O[C@H](COP(=O)([O-])OC(=O)CC2=CNC3=C2C=CC=C3)[C@@H](O)[C@H]1O
- H(+) (MNXM1; mnx:PROTON), H, charge 1, SMILES [H+]
- (indol-3-yl)acetate (MNXM383; chebi:30854), C10H8NO2, charge -1, SMILES O=C([O-])CC1=CNC2=C1C=CC=C2
- ATP (MNXM3; chebi:30616), C10H12N5O13P3, charge -4, SMILES NC1=NC=NC2=C1N=CN2[C@@H]1O[C@H](COP(=O)([O-])OP(=O)([O-])OP(=O)([O-])[O-])[C@@H](O)[C@H]1O

The same reaction in each source database:
- Rhea 69719: (indol-3-yl)acetate + ATP + H(+) = (indol-3-yl)acetyl-AMP + diphosphate
